Construction of drug-compound-target-pathway network
Molecular Mechanisms of Notopterygii rhizoma Et Radix for Treating Arrhythmia Based on Network Pharmacology. Penglu Wei, et al. Comb Chem High Throughput Screen. 2023 Apr 4;26(8). PMC10242764, F5

Construction of drug-compound-target-pathway network. (wathet circle represents the herb-NRR; the pink diamond represents the compounds in NRR; the green circle represents the targets, with a green border representing core targets; the gray rectangle represents KEGG signaling enriched from 19 overlapping target proteins of NRR associated with arrhythmia, with gray border representing the KEGG pathways enriched from 5 core targets.

Text mining of the figure suggests these Homo sapiens genes: C3, C5, C9, C2, C6, C7
